Reaction: ATP + CO2 + NH3 <-> ADP + Carbamoyl phosphate (SABIO-RK)

Enterococcus faecalis: carbamate kinase (EC 2.7.2.2).
  - ATP + CO2 + NH3 => Carbamoyl phosphate + ADP; pH 6; Km(ADP) 0.0015 M, concentration(Carbamoyl phosphate) 0.01 M, concentration(Mg2+) 0.04 M, concentration(ADP) 0 to 0.01 M
  - NH3 + CO2 + ATP => Carbamoyl phosphate + ADP; pH 6; concentration(Mg2+) 0.04 M, concentration(ADP) 0.01 M, concentration(Carbamoyl phosphate) 0 to 0.01 M, Km(Carbamoyl phosphate) 0.0006 M
  - ATP + CO2 + NH3 => ADP + Carbamoyl phosphate; pH 6; concentration(ADP) 0.01 M, concentration(Carbamoyl phosphate) 0.01 M, Km(Mg2+) 0.025 M, concentration(Mg2+) 0 to 0.04 M
Enterococcus faecalis: carbamate kinase (EC 2.7.2.2). Source: Substrate and metal ion binding to carbamate kinase: NMR and EPR studies (PMID 6243908).
  - Carbamoyl phosphate + ADP => NH3 + CO2 + ATP; cofactor Mn2+
  - CO2 + ATP + NH3 => ADP + Carbamoyl phosphate; cofactor Mn2+
Enterococcus faecalis: carbamate kinase (EC 2.7.2.2), arcC1 (P0A2X7), arcC2 (P59625). Source: PURIFICATION AND PROPERTIES OF CARBAMATE KINASE FROM STREPTOCOCCUS FAECALIS (PMID 14264883).
  - Carbamoyl phosphate + ADP => CO2 + ATP + NH3; rate law Michaelis-Menten; pH 5, 30 °C; Km(ADP) 0.001 M, concentration(ADP) 0 to 0.005 M, concentration(Carbamoyl phosphate) 0.005 M
  - NH3 + CO2 + ATP => ADP + Carbamoyl phosphate; rate law Michaelis-Menten; pH 8.5, 37 °C; Km(ATP) 0.0007 M, concentration(NH3) 0.1 M, concentration(ATP) 0 to 0.01 M
Mycoplasma arthritidis: carbamate kinase (EC 2.7.2.2). Source: The generation of energy by the arginine dihydrolase pathway in Mycoplasma hominis 07 (PMID 5911610).
  - Carbamoyl phosphate + ADP => NH3 + ATP + CO2; pH 8.3, 37 °C; Km(Carbamoyl phosphate) 2e-05 M, concentration(ADP) 0.005 M
  - ADP + Carbamoyl phosphate => CO2 + ATP + NH3; pH 8.3, 37 °C; Km(ADP) 0.0002 M, concentration(Carbamoyl phosphate) 0.01 M
  - CO2 + ATP + NH3 => ADP + Carbamoyl phosphate; pH 8.3, 37 °C; Km(ATP) 0.0014 M